MPZ
Type: protein
Organism: Homo sapiens
Identifier: P25189
Protein name: Myelin protein P0

Curated causal relations that act on it:
PMP22 (Peripheral myelin protein 22) up-regulates the activity of MPZ by binding.
  Evidence (PMID 10212299; Homo sapiens): Our data provide the first direct evidence for the formation of P0–PMP22 complexes at the plasma membrane. These protein interactions probably participate in holding adjacent Schwann cell membranes together and in stabilizing myelin compaction.